Coenzyme A biosynthesis in Rhodopseudomonas palustris (strain TIE-1)

Class: Cofactor biosynthesis

Sub-pathway: CoA from (R)-pantothenate
Step 1 of 5: Pantothenate kinase, gene coaA (Rpal_0317), UniProt B3Q953, EC 2.7.1.33
  (R)-pantothenate + ATP = (R)-4'-phosphopantothenate + ADP + H(+) [RHEA:16373]
  Location: Cytoplasm
  Evidence for the pathway: by sequence model
Step 4 of 5: Phosphopantetheine adenylyltransferase, gene coaD (Rpal_2871), UniProt B3QIM6, EC 2.7.7.3
  (R)-4'-phosphopantetheine + ATP + H(+) = 3'-dephospho-CoA + diphosphate [RHEA:19801]
  Cofactors: Mg(2+)
  Location: Cytoplasm
  Evidence for the pathway: by sequence model
